Reaction: trimethylamine (MNXM1094294) + H(+) (MNXM1) + a [Co(I) trimethylamine-specific corrinoid protein] (MNXM8887) = a [methyl-Co(III) trimethylamine-specific corrinoid protein] (MNXM12257) + dimethylamine (MNXM796)
Mass and charge balanced.

The same reaction in each source database:
- MetaCyc: trimethylamine + a [Co(I) trimethylamine-specific corrinoid protein] + H+ => a [methyl-Co(III) trimethylamine-specific corrinoid protein] + dimethylamine
- ModelSEED: H+ + (CH3)3N + MttC-Proteins = (CH3)2NH + Methylated-MttC-Proteins

Names: trimethylamine-corrinoid protein Co-methyltransferase; RXN-8102.c; [trimethylamine--corrinoid protein] Co-methyltransferase
EC numbers: 2.1.1.250 ([trimethylamine--corrinoid protein] Co-methyltransferase)
Source identifiers: MetaCyc RXN-8102, ModelSEED rxn24612
MetaNetX MNXR122143
